C4B: innate immunity interactions
Curated in InnateDB. Organism: Homo sapiens.

C2 physically interacts with C4B (physical interaction). surface plasmon resonance, PMID 11341920; pull down, PMID 10946278; pull down, PMID 11341920
C4B interacts with C2 (physical association). enzyme linked immunosorbent assay, PMID 26608922
CD46 interacts with C4B (physical association). solid phase assay, epithelial cell, ovary cell line, PMID 8666815
Cleavage reaction involving C1S and C4B (cleavage; C1S as enzyme, C4B as enzyme target). protease assay, PMID 9422791
Cleavage reaction involving MASP2 and C4B (cleavage; MASP2 as enzyme, C4B as enzyme target). protease assay, PMID 11527969
Complex of 103 interactors (physical association). anti bait coimmunoprecipitation, peripheral blood, PMID 22278372
Complex of 3 interactors (protein cleavage; CFI as enzyme, CD46 as cofactor, C4B as enzyme target). protease assay, PMID 1386357
Complex of 3 interactors (protein cleavage; CFI as enzyme, CR1 as cofactor, C4B as enzyme target). protease assay, PMID 1386357